Text mining of the figure suggests these Mus musculus genes: fa, Fas, Hmgcs2, mct1

Caption: The biochemistry of ketogenesis. Prolonged glucose restriction leads to an increased glucagon insulin ratio, relieving the inhibition of adipose triglyceride lipase and hormone-sensitive lipase, which are key enzymes in the production of free fatty acids (FFAs) in adipocytes and their subsequent release into the peripheral circulation. Decreased levels of insulin and glucose also combine to relieve the inhibition of carnitine acyltransferase 1 in the liver, which governs the uptake of FFAs into mitochondria, and to increase levels of 3-hydroxy-3-methyl-glutaryl-coenzyme A (HMG-CoA) while reducing levels of oxaloacetate, as it is used as a precursor for the manufacture of glucose. The net effect of these changes is increased glucagon-mediated transport of FFAs into the liver and increased uptake into mitochondria where they are used for the manufacture of acetyl coenzyme A (acetyle-CoA). In normal conditions, this would enter the tricarboxylic acid (TCA) cycle, but in an environment of reduced oxaloacetate the only metabolic pathway open to the molecule is ketogenesis involving the formation of ketone bodies via a series of steps. In the first of these reactions, Acetyl-CoA (AcCoA) is converted to acetoacetyl CoA in a reaction enabled by 3-Ketothiolase. This molecular intermediate is then converted to HMG CoA by HMG-CoA synthase, which is constitutively expressed in mitochondria. The final reaction in this pathway is the cleavage of HMG-CoA by HMG-CoA Lyase to produce acetoacetate. beta-hydroxybutyrate (BHB) may then be formed by the reversible reduction of acetoacetate mediated by 3-hydroxybutyrate dehydrogenase, and acetone may be produced by the thermodynamically favorable decarboxylation of aceoaetic acid (AA). Egress of these ketone bodies from the liver is facilitated by the transporter Solute Carrier Family 16, Member 6 (SLC16A6). Their subsequent entry into peripheral tissues and brain facilitated by monocarboxylic acid transporters ultimately serves as a source of AcCoA for the TCA cycle. Once in situ, BHB may be reconverted to acetoacetate in a reaction enabled by the same enzyme. However, from that point, ketolysis and utilization of ketone bodies display major biochemical differences compared with ketogenesis. In particular, Succinyl-CoA transfers its CoA group to acetoacetate to produce acetoacetyl-CoA in a reaction enabled by the enzyme succinyl-CoA:3-ketoacid coenzyme A transferase (also known as OXCT1 or SCOT), bypassing the irreversible step in ketogenesis catalyzed by HMG-CoA synthase and thereby preventing the development of a futile cycle of hepatic BHB synthesis and utilization.
Paper: Induced Ketosis as a Treatment for Neuroprogressive Disorders: Food for Thought?. Gerwyn Morris, et al. Int J Neuropsychopharmacol. 2020 Jun;23(6):366-384. PMC7311648, F1
Pathway figure: Biochemistry of ketogenesis
